2,6-dimethylnaphthalene
Danio rerio, Comparative Toxicogenomics Database, MeSH C028519

Effects on cell and tissue processes:
- [2,6-dimethylnaphthalene affects larval behavior] which affects chemosensory behavior (PMID 29094189)
- 2,6-dimethylnaphthalene affects larval behavior (PMID 29094189)
- [2,6-dimethylnaphthalene affects larval behavior] which affects optomotor response (PMID 29094189)
